Pathway figure: Melanocortin pathway and control of appetite- progress and therapeutic implications
Paper: The melanocortin pathway and control of appetite- progress and therapeutic implications. Giulia Baldini, et al. J Endocrinol. ;241(1):R1-R33. PMC6500576, F2
Automatic matches of the figure's words to Homo sapiens gene names (unchecked): JAK2, STAT3, ROCK1, FOXO1, OCA2, TRPC5
Automatic matches of the figure's words to Mus musculus gene names (unchecked): Jak2, Stat3, Rock1, Socs3, Sh2, Foxo1, Oca2, Trpc5

Caption: A) In the fed state, leptin bound to LepR expressed by POMC neurons in the arcuate nucleus and release of α-MSH hormone by multiple pathways initiated by activation of JAK2, a process that involves LepR-dependent activation of ROCK1. In one pathway initiated by JAK2, the kinase phosphorylates STAT3 to function as transcription factor. STAT3 promotes expression of the polypeptide POMC and processing of the pro-hormone to α-MSH. Binding of leptin to LepR induces another JAK2-dependent pathway where SH2-Bβ and IRS1 are recruited to activate the PI3K pathway. PI3K generates PIP3 from PIP2 at the plasma membrane. PIP3 recruits and activates of PKC including the atypical PKCλ. PI3K signaling leads to opening of TrpC5 to allow inward flux of Na+ and neuronal firing. PI3K pathway also promotes phosphorylation and translocation of FOXO1 from the nucleus to the cytosol to promote transcription of POMC, increased processing of POMC to α-MSH, and suppression of food intake B). Stat3 induces expression of factors involved in feed-back inhibitory pathways, such as that of Socs-3, which binds to LepR to inhibit receptor signaling. Stat 3 also induces expression of protein phosphatases such as TCPTP to terminate LepR to inhibit receptor signaling. C) In other populations of POMC neurons, the insulin receptor signals through PI3 kinase pathway to induce flux of Na+ into the cell through TrpC5 and neuronal firing. D) A population of POMC neurons expresses the GPCR 5-HT2CR. Binding of serotonin to HT2CR induces Gq-dependent activation of PLC, generation of increased intracellular IP3 and Ca2+, and opening of TrpC5 to allow Na+ into the cell and neuronal firing. Heterogeneity of POMC neurons expressing insulin, leptin and serotonin receptor is indicated by drawing cells expressing these receptors with different colors. References are in the main text.
